MNXR173140: alpha-D-Glucose-1-phosphate:alpha-D-glucose-1-phosphate 4-alpha-D-glucosyltransferase (dephosphorylating)

Reaction: alpha-maltose + 2 phosphate = 2 alpha-D-glucose 1-phosphate + H2O
Mass and charge balanced.
EC numbers: 2.4.1.139 (maltose synthase)

The same reaction in each source database:
- ModelSEED rxn15102 (alpha-D-Glucose-1-phosphate:alpha-D-glucose-1-phosphate 4-alpha-D-glucosyltransferase (dephosphorylating); R00957): H2O + 2 Glucose-1-phosphate = 2 Phosphate + alpha-Maltose
